Depletion, energy reserves
Key event 1143, AOP-Wiki

Level of organisation: Individual
Upstream events: Increased, valve movement; Increased, locomotion; Increased, foot detachment
Downstream events: Increase, predation

Part of:
- 5-hydroxytryptamine transporter (5-HTT; SERT) inhibition leading to population decline (AOP 97, as key event)